2-keto-3-deoxy-D-glycero-D-galacto-nononate-9-phosphate (cpd22793) in ModelSEED biochemistry

formula C9H14O12P, charge -3, mass 348.0; SMILES O=C([O-])[C@]1(O)C[C@H](O)[C@@H](O)[C@H]([C@H](O)[C@H](O)COP(=O)([O-])[O-])O1; InChIKey KIZXPTJSEKWTPW-YOQZMRDMSA-K

Synonyms: 2-keto-3-deoxy-D-glycero-D-galacto-nononate 9-phosphate; 2-keto-3-deoxy-D-glycero-D-galacto-nononic acid 9-phosphate; 3-deoxy-9-O-phosphonato-D-glycero-beta-D-galacto-non-2-ulopyranosonate; 3-deoxy-D-glycero-D-galacto-nononate 9-phosphate; 3-deoxy-D-glycero-D-galacto-nonulosonate 9-phosphate; 3-deoxy-D-glycero-D-galacto-nonulosonic acid 9-phosphate; 3-deoxy-D-glycero-beta-D-galacto-non-2-ulopyranosonate 9-phosphate; Kdn 9-P

MetaCyc CPD-10735; ChEBI 90987

Formed in:
- Phosphoenolpyruvate + 5 H+ + D-mannose-6-phosphate => Phosphate + 2-keto-3-deoxy-D-glycero-D-galacto-nononate-9-phosphate (rxn25966)
- H2O + Phosphoenolpyruvate + D-mannose-6-phosphate => Phosphate + 2-keto-3-deoxy-D-glycero-D-galacto-nononate-9-phosphate (rxn44347, EC 2.5.1.132)
Consumed in:
- H2O + 2-keto-3-deoxy-D-glycero-D-galacto-nononate-9-phosphate => Phosphate + 2-keto-3-deoxy-D-glycero-D-galacto-nononate (rxn25967, EC 3.1.3.103)
- H2O + 2-keto-3-deoxy-D-glycero-D-galacto-nononate-9-phosphate => Phosphate + 3-deoxy-D-glycero-beta-D-galacto-non-2-ulopyranosonate (rxn52767)